A KEGG ortholog group

## Pathways
* Insulin secretion (map04911)
* Prolactin signaling pathway (map04917)
* Glucagon signaling pathway (map04922)
* Type II diabetes mellitus (map04930)
* Insulin resistance (map04931)
* Maturity onset diabetes of the young (map04950)
* Carbohydrate digestion and absorption (map04973)
* Central carbon metabolism in cancer (map05230)

## Diseases
* Glycogen storage disease (H00069)
* Fanconi-Bickel syndrome (H01947)

## Functional classification
* KEGG Orthology (KO) > Brite Hierarchies > Protein families: signaling and cellular processes > Transporters
* Transporters > Solute carrier family (SLC) > SLC2: Facilitative GLUT transporter
* Transporters > Major facilitator superfamily (MFS) > Sugar transporters > Sugar porter (SP) family

This ortholog is MFS transporter, SP family, solute carrier family 2 (facilitated glucose transporter), member 2.
KEGG ortholog K07593
Symbol: SLC2A2, GLUT2

## Genes in model organisms
* Homo sapiens (human): SLC2A2
* Mus musculus (house mouse): Slc2a2
* Rattus norvegicus (rat): Slc2a2
* Danio rerio (zebrafish): slc2a2

## Cross-references
* GO: 0005355
* TC: 2.A.1.1.29

## References
* Fukumoto H et al. Sequence, tissue distribution, and chromosomal localization of mRNA encoding a human glucose transporter-like protein. Proc Natl Acad Sci U S A 85:5434-8 (1988) PMID:3399500
* Kellett GL et al. Sugar absorption in the intestine: the role of GLUT2. Annu Rev Nutr 28:35-54 (2008) doi:10.1146/annurev.nutr.28.061807.155518
* Zhao FQ and Keating AF. Functional properties and genomics of glucose transporters. Curr Genomics 8:113-28 (2007) doi:10.2174/138920207780368187
